Lamb1 (MGI:MGI:96743)
Organism: Mus musculus
Type: Gene Ontology causal activity model

Annotated activities:
- Lamb1 has enzyme binding; input Ache [PMID 15474030]
- Lamb1 has glycosphingolipid binding [PMID 19118221]
- Lamb1 has integrin binding [PMID 9004048]
- Lamb1 acts causally upstream of or within cell migration [PMID 9004048]
- Lamb1 acts causally upstream of or within neuron projection development [PMID 19118221]
- Lamb1 acts causally upstream of or within embryo implantation [PMID 15102706]
- Lamb1 has protein binding; input Lama5 [PMID 12743034]
- Lamb1 has protein binding; input Lamc1 [PMID 12743034]
Other statements:
- Lamb1 (located in basement membrane (part of Reichert's membrane)) [PMID 15895400]
- Lamb1 (located in basement membrane (part of arteriole)) [PMID 9396756]
- Lamb1 (located in basement membrane (part of capillary)) [PMID 15895400]
- Lamb1 (located in basement membrane (part of capillary)) [PMID 9396756]
- Lamb1 (located in basement membrane (part of cell of skeletal muscle)) [PMID 9396756]
- Lamb1 (located in basement membrane (part of decidua)) [PMID 15895400]
- Lamb1 (located in basement membrane (part of embryo ectoderm)) [PMID 15895400]
- Lamb1 (located in basement membrane (part of embryo endoderm)) [PMID 15895400]
- Lamb1 (located in basement membrane (part of embryo)) [PMID 15102706]
- Lamb1 (located in basement membrane (part of extraembryonic ectoderm)) [PMID 15895400]
- Lamb1 (located in basement membrane (part of extraembryonic endoderm)) [PMID 15895400]
- Lamb1 (located in basement membrane (part of head of caudate nucleus)) [PMID 18757743]
- Lamb1 (located in basement membrane (part of venule)) [PMID 9396756]
- Lamb1 (located in basement membrane) [PMID 12743034]
- Lamb1 (located in extracellular matrix (part of somite 08 dermomyotome)) [PMID 16554364]
- Lamb1 (located in extracellular matrix (part of somite 09 dermomyotome)) [PMID 16554364]
- Lamb1 (located in extracellular matrix (part of somite 10 dermomyotome)) [PMID 16554364]
- Lamb1 (located in extracellular matrix (part of somite 11 dermomyotome)) [PMID 16554364]
- Lamb1 (located in extracellular matrix (part of somite 12 dermomyotome)) [PMID 16554364]
- Lamb1 (located in nucleus) [PMID 10444590]
- Lamb1 (part of laminin trimer) [PMID 8034675]
- Lamb1 (part of laminin-111 trimer) [PMID 9264260]
- Lamb1 (part of laminin-511 trimer) [PMID 9299121]